Organism: Rattus norvegicus
Source: PhosphoSitePlus regulatory sites

Modified sites with a known effect (1):
- S1295 phosphorylation: LAGSVKTsPGSPSPR | function: intracellular localization | process: endocytosis, induced | protein binding: ATP1A1 (induced) | note: Na,K-ATPase endocytosis during hypercapnia | PMID 26370512

Protein: Lmo7 (LIM domain 7)
Protein type: Adaptor/scaffold
UniProt: Q6JBI6
